Ortholog: atrial natriuretic peptide clearance receptor
KEGG ortholog K12325
Symbol: NPR3

[Pathways]
- Hormone signaling (map04081)

[Diseases]
- Boudin-Mortier syndrome (H02654)

[Genes in model organisms]
- Homo sapiens (human): NPR3
- Mus musculus (house mouse): Npr3
- Rattus norvegicus (rat): Npr3
- Danio rerio (zebrafish): npr3

[References]
- Lowe DG et al. cDNA sequence of the human atrial natriuretic peptide clearance receptor. Nucleic Acids Res 18:3412 (1990) PMID:2162522
